Prodigiosin biosynthesis, L-proline => prodigiosin
KEGG module M00837
Class: Pathway modules > Biosynthesis of other secondary metabolites > Biosynthesis of other bacterial compounds

[Reaction steps]
Step 1: L-Proline => L-Prolyl-[pcp]. L-Proline + Peptidyl-carrier protein + ATP <=> L-Prolyl-[pcp] + AMP + Diphosphate (R06746, EC 6.2.1.53); catalysed by L-proline---[L-prolyl-carrier protein] ligase (pigI, redM, K21780), peptidyl carrier protein (pigG, redO, K21781).
Step 2: L-Prolyl-[pcp] => Pyrrole-2-carbonyl-[pcp]. L-Prolyl-[pcp] + 2 Electron-transferring flavoprotein <=> Pyrrole-2-carbonyl-[pcp] + 2 Reduced electron-transferring flavoprotein (R06747, EC 1.3.8.14); catalysed by L-prolyl-PCP dehydrogenase (pigA, redW, K21782).
Step 3: Pyrrole-2-carbonyl-[pcp] => Pyrrolyl-2-carboxyl-S-[acyl-carrier protein]. Pyrrole-2-carbonyl-[pcp] + Acyl-carrier protein <=> Pyrrolyl-2-carboxyl-S-[acyl-carrier protein] + Peptidyl-carrier protein (R11665, EC 2.3.1.-); catalysed by beta-ketoacyl ACP synthase (pigJ, redX, K21783).
Step 4: Pyrrolyl-2-carboxyl-S-[acyl-carrier protein] => 4-Hydroxy-2,2'-bipyrrole-5-methanol. Pyrrolyl-2-carboxyl-S-[acyl-carrier protein] + Malonyl-CoA + L-Serine <=> 4-Hydroxy-2,2'-bipyrrole-5-methanol + CoA + Acyl-carrier protein + 2 CO2 + H2O (R11667); catalysed by 4-hydroxy-2,2'-bipyrrole-5-methanol synthase (pigH, redN, K21784).
Step 5: 4-Hydroxy-2,2'-bipyrrole-5-methanol => 4-Hydroxy-2,2'-bipyrrole-5-carbaldehyde. 4-Hydroxy-2,2'-bipyrrole-5-methanol + NADP+ <=> 4-Hydroxy-2,2'-bipyrrole-5-carbaldehyde + NADPH + H+ (R11668); catalysed by 4-hydroxy-2,2'-bipyrrole-5-methanol dehydrogenase (pigM, redV, K21785). Alternatively: 4-Hydroxy-2,2'-bipyrrole-5-methanol + NAD+ <=> 4-Hydroxy-2,2'-bipyrrole-5-carbaldehyde + NADH + H+ (R11669); catalysed by 4-hydroxy-2,2'-bipyrrole-5-methanol dehydrogenase (pigM, redV, K21785).
Step 6: 4-Hydroxy-2,2'-bipyrrole-5-carbaldehyde => 4-Methoxy-2,2'-bipyrrole-5-carbaldehyde. 4-Hydroxy-2,2'-bipyrrole-5-carbaldehyde + S-Adenosyl-L-methionine <=> 4-Methoxy-2,2'-bipyrrole-5-carbaldehyde + S-Adenosyl-L-homocysteine (R11670, EC 2.1.1.-); catalysed by 4-hydroxy-2,2'-bipyrrole-5-carbaldehyde O-methyltransferase (pigF, K21786).
Step 7: New starting compound: trans-2-Octenal => (S)-3-Acetyloctanal. Pyruvate + trans-2-Octenal <=> (S)-3-Acetyloctanal + CO2 (R11141, EC 2.2.1.12); catalysed by 3-acetyloctanal synthase (pigD, K21428).
Step 8: (S)-3-Acetyloctanal => 2-Methyl-3-n-amyl-dihydropyrrole. (S)-3-Acetyloctanal + Amino acid <=> 2-Methyl-3-n-amyl-dihydropyrrole + 2-Oxo acid (R11672, EC 2.6.1.-); catalysed by 3-acetyloctanal aminotransferase (pigE, K21778).
Step 9: 2-Methyl-3-n-amyl-dihydropyrrole => 2-Methyl-3-n-amyl-pyrrole. 2-Methyl-3-n-amyl-dihydropyrrole + FAD <=> 2-Methyl-3-n-amyl-pyrrole + FADH2 (R11661); catalysed by 2-methyl-3-n-amyl-dihydropyrrolel dehydrogenase (pigB, K21779).
Step 10: 4-Methoxy-2,2'-bipyrrole-5-carbaldehyde + 2-Methyl-3-n-amyl-pyrrole => Prodigiosin. 4-Methoxy-2,2'-bipyrrole-5-carbaldehyde + 2-Methyl-3-n-amyl-pyrrole + ATP <=> Prodigiosin + ADP + Orthophosphate (R11662); catalysed by prodigiosin/undecylprodigiosin synthetase (pigC, redH, K21787).

[Required orthologs, block by block]
Step 1: complex of L-proline---[L-prolyl-carrier protein] ligase (pigI, redM, K21780) + peptidyl carrier protein (pigG, redO, K21781)
Step 2: L-prolyl-PCP dehydrogenase (pigA, redW, K21782)
Step 3: beta-ketoacyl ACP synthase (pigJ, redX, K21783)
Step 4: 4-hydroxy-2,2'-bipyrrole-5-methanol synthase (pigH, redN, K21784)
Step 5: 4-hydroxy-2,2'-bipyrrole-5-methanol dehydrogenase (pigM, redV, K21785)
Step 6: 4-hydroxy-2,2'-bipyrrole-5-carbaldehyde O-methyltransferase (pigF, K21786)
Step 7: 3-acetyloctanal synthase (pigD, K21428)
Step 8: 3-acetyloctanal aminotransferase (pigE, K21778)
Step 9: 2-methyl-3-n-amyl-dihydropyrrolel dehydrogenase (pigB, K21779)
Step 10: prodigiosin/undecylprodigiosin synthetase (pigC, redH, K21787)

[Logical definition]
K21780+K21781 K21782 K21783 K21784 K21785 K21786 K21428 K21778 K21779 K21787

[Pathways]
Prodigiosin biosynthesis (map00333)
Metabolic pathways (map01100)
Biosynthesis of secondary metabolites (map01110)

[References]
Williamson NR et al. Biosynthesis of the red antibiotic, prodigiosin, in Serratia: identification of a novel 2-methyl-3-n-amyl-pyrrole (MAP) assembly pathway, definition of the terminal condensing enzyme, and implications for undecylprodigiosin biosynthesis in Streptomyces. Mol Microbiol 56:971-89 (2005) doi:10.1111/j.1365-2958.2005.04602.x
